MNXR157355: Fatty Acid Beta Oxidation (C16:3->C16:4), Mitochondrial

Reaction: FADH2 + 2 H(+) + (2E,4Z,7Z,10Z)-hexadecatetraenoyl-CoA = FAD + 4,7,10-Hexadecatrienoyl Coenzyme A
Mass and charge balanced.

The same reaction in each source database:
- BiGG FAOXC163C164Gm (Fatty Acid Beta Oxidation (C16:3->C16:4), Mitochondrial): Flavin adenine dinucleotide reduced + 2,4,7,10-Hexadecatetraenoyl Coenzyme A = Flavin adenine dinucleotide oxidized + 4,7,10-Hexadecatrienoyl Coenzyme A
